4-Coumarate
KEGG compound C00811
Also called: p-Coumaric acid; trans-4-Hydroxycinnamate; trans-p-Hydroxycinnamate; 4-Hydroxycinnamic acid; 4-Hydroxycinnamate

## Properties
- Formula: C9H8O3
- Exact mass: 164.0473
- Mol weight: 164.16

## Reactions
- L-Tyrosine <=> 4-Coumarate + Ammonia (R00737, EC 4.3.1.23, 4.3.1.25)
- 4-Hydroxybenzoate + Acetate + NADH + H+ <=> 4-Coumarate + 2 H2O + NAD+ (R01308)
- ATP + 4-Coumarate + CoA <=> AMP + Diphosphate + p-Coumaroyl-CoA (R01616, EC 6.2.1.12)
- trans-Cinnamate + [Reduced NADPH---hemoprotein reductase] + Oxygen <=> 4-Coumarate + [Oxidized NADPH---hemoprotein reductase] + H2O (R02253, EC 1.14.14.91)
- 4-Coumarate + Oxygen + Caffeate <=> Caffeate + H2O + Caffeoquinone (R02950, EC 1.14.18.1)
- UDP-glucose + 4-Coumarate <=> UDP + 4-O-beta-D-Glucosyl-4-hydroxycinnamate (R02951, EC 2.4.1.126)
- 4-Coumarate <=> 4-Hydroxystyrene + CO2 (R02952, EC 4.1.1.102)
- 4-Coumarate <=> Caffeate (R07826, EC 1.14.13.-)
- 4-Coumarate <=> Naringin chalcone (R08023)
- 4-Coumarate <=> 3,4-Dihydroxybenzaldehyde (R08435)
- UDP-glucose + 4-Coumarate <=> UDP + p-Coumaroyl-D-glucose (R08534, EC 2.4.1.126)
- (R)-3-(4-Hydroxyphenyl)lactate <=> 4-Coumarate + H2O (R08766, EC 4.2.1.-)
- p-Coumaroyl-CoA + (R)-3-(4-Hydroxyphenyl)lactate <=> 4-Coumarate + (R)-3-(4-Hydroxyphenyl)lactoyl-CoA (R12492, EC 2.8.3.17)
- Phloretate + Electron-transferring flavoprotein <=> 4-Coumarate + Reduced electron-transferring flavoprotein (R12534, EC 1.3.8.15)
- 4-Coumarate + H2O <=> 3-Hydroxy-3-(4-hydroxyphenyl)propanoate (R13287, EC 4.1.2.66)
- 4-Coumarate + H2O <=> 4-Hydroxybenzaldehyde + Acetate (R13289, EC 4.1.2.66)

## Pathways
- Ubiquinone and other terpenoid-quinone biosynthesis (map00130)
- Tyrosine metabolism (map00350)
- Phenylpropanoid biosynthesis (map00940)
- Isoquinoline alkaloid biosynthesis (map00950)
- Biosynthesis of phenylpropanoids (map01061)
- Metabolic pathways (map01100)
- Biosynthesis of secondary metabolites (map01110)
- Degradation of aromatic compounds (map01220)

## Modules
- Monolignol biosynthesis, phenylalanine/tyrosine => monolignol (M00039)
- Flavanone biosynthesis, phenylalanine => naringenin (M00137)

## Classification
- Phytochemical compounds > Phenylpropanoids > Monolignols > Paracoumaryl alcohol derivatives

## Cross-references
- CAS: 7400-08-0 501-98-4
- PubChem: 4069
- ChEBI: 32374
- KNApSAcK: C00000152 C00000580 C00026316
- PDB-CCD: HC4[PDBj]
- J-GLOBAL: J6.196D J8.929J
